Reaction: NADH (MNXM10) + a (2E)-tetracos-2-enoyl-[acp domain within a fatty acid synthase] (MNXM1134975) + H(+) (MNXM1) = a lignoceroyl-[acp domain within a fatty acid synthase] (MNXM1134470) + NAD(+) (MNXM8)
Mass and charge balanced.
Compounds:
- NADH (MNXM10; chebi:57945), C21H27N7O14P2, charge -2, SMILES NC(=O)C1=CN([C@@H]2O[C@H](COP(=O)([O-])OP(=O)([O-])OC[C@H]3O[C@@H](N4C=NC5=C4N=CN=C5N)[C@H](O)[C@@H]3O)[C@@H](O)[C@H]2O)C=CC1
- a (2E)-tetracos-2-enoyl-[acp domain within a fatty acid synthase] (MNXM1134975; metacycM:trans-delta2-lignoceroyl-TYPE-I-FAS-ACPs), C38H69N3O9PS*2, charge -1, SMILES [*]N[C@@H](COP(=O)([O-])OCC(C)(C)[C@@H](O)C(=O)NCCC(=O)NCCSC(=O)/C=C/CCCCCCCCCCCCCCCCCCCCC)C([*])=O
- H(+) (MNXM1; mnx:PROTON), H, charge 1, SMILES [H+]
- a lignoceroyl-[acp domain within a fatty acid synthase] (MNXM1134470; metacycM:Lignoceroyl-TYPE-I-FAS-ACPs), C38H71N3O9PS*2, charge -1, SMILES [*]N[C@@H](COP(=O)([O-])OCC(C)(C)[C@@H](O)C(=O)NCCC(=O)NCCSC(=O)CCCCCCCCCCCCCCCCCCCCCCC)C([*])=O
- NAD(+) (MNXM8; chebi:57540), C21H26N7O14P2, charge -1, SMILES NC(=O)C1=CC=C[N+]([C@@H]2O[C@H](COP(=O)([O-])OP(=O)([O-])OC[C@H]3O[C@@H](N4C=NC5=C4N=CN=C5N)[C@H](O)[C@@H]3O)[C@@H](O)[C@H]2O)=C1

The same reaction in each source database:
- MetaCyc: a lignoceroyl-[acp domain within a fatty acid synthase] + NAD+ <= a (2E)-tetracos-2-enoyl-[acp domain within a fatty acid synthase] + NADH + H+

Names: trans-tetracos-2-enoyl-[acyl-carrier protein] reductase; fatty-acyl-CoA synthase system
EC numbers: 2.3.1.86 (fatty-acyl-CoA synthase system)
Source identifiers: MetaCyc RXN1G-526
MetaNetX MNXR191796
